Ligand: GABA (made or released through SLC6A13+GAD2)
Organism: Homo sapiens

Receptors in cell-cell communication lists:
1. GABBR1 (Gamma-aminobutyric acid type B receptor subunit 1): listed by CellPhoneDB v5; Signaling by GABA; ligand-receptor
2. GABBR2 (Gamma-aminobutyric acid type B receptor subunit 2): listed by CellPhoneDB v5; Signaling by GABA; ligand-receptor
3. GABRA1+GABRB2: listed by CellPhoneDB v5; Signaling by GABA; ligand-receptor
4. GABRA1+GABRB2+GABRD: listed by CellPhoneDB v5; Signaling by GABA; ligand-receptor
5. GABRA1+GABRB2+GABRG2: listed by CellPhoneDB v5; Signaling by GABA; ligand-receptor
6. GABRA1+GABRB3: listed by CellPhoneDB v5; Signaling by GABA; ligand-receptor
7. GABRA1+GABRB3+GABRG2: listed by CellPhoneDB v5; Signaling by GABA; ligand-receptor
8. GABRA2+GABRB3+GABRG2: listed by CellPhoneDB v5; Signaling by GABA; ligand-receptor
9. GABRA3+GABRB3+GABRE: listed by CellPhoneDB v5; Signaling by GABA; ligand-receptor
10. GABRA3+GABRB3+GABRG2: listed by CellPhoneDB v5; Signaling by GABA; ligand-receptor
11. GABRA3+GABRB3+GABRQ: listed by CellPhoneDB v5; Signaling by GABA; ligand-receptor
12. GABRA4+GABRB2+GABRD: listed by CellPhoneDB v5; Signaling by GABA; ligand-receptor
13. GABRA4+GABRB3+GABRD: listed by CellPhoneDB v5; Signaling by GABA; ligand-receptor
14. GABRA4+GABRB3+GABRG2: listed by CellPhoneDB v5; Signaling by GABA; ligand-receptor
15. GABRA5+GABRB3+GABRG2: listed by CellPhoneDB v5; Signaling by GABA; ligand-receptor
16. GABRA6+GABRB3+GABRD: listed by CellPhoneDB v5; Signaling by GABA; ligand-receptor
17. GABRA6+GABRB3+GABRG2: listed by CellPhoneDB v5; Signaling by GABA; ligand-receptor